M24: Methionyl aminopeptidase
Organism: Homo sapiens
Source: scConnect, family

Members (7):
- METAP1, METAP1D, METAP2, PEPD, XPNPEP1, XPNPEP2, XPNPEP3